Pathway figure: Investigating the molecular mechanisms of Tamoxifen on the EMT pathway among patients with breast cancer
Paper: Investigating the molecular mechanisms of Tamoxifen on the EMT pathway among patients with breast cancer. Mohammadhossein Mirzaei, et al. J Med Life. 2022 Jun;15(6):835-844. PMC9321501, F5
Text mining of the figure suggests these Homo sapiens genes: ECT2, MYLK, GINS2, AURKB, BORA, AURKA, RACGAP1, CENPU, SGO1, SOCS2, KIF23, KIF20A, PLK1, INCENP, CDCA8, CDC6, PRC1, PLK2, STAT5B, BIRC5, PTK2B, SOCS3, KIZ, KAT7

Caption: The GeneMANIA database plots the gene network between BIRC5, PLK1, RAPGAP1, MYLK, SOCS3, and STAT5B candidate genes, and the relationship between the genes and their upstream and downstream elements is determined.
